Pathway figure: AMPK pathway-mediated cardioprotective mechanisms in heart failure
Paper: Targeting the AMPK Pathway with Natural Products for Heart Failure: A Systematic Review of Preclinical Evidence. Xiaoxiao Huang, et al. Biomedicines. 2026 Apr;14(4). PMC13113167, F3
Text mining of the figure suggests these Homo sapiens genes: TBC1D1, PPARA, BAX, ACADM, GPX4, ULK1, TSC2, IL16

Caption: Schematic illustration of AMPK pathway-mediated cardioprotective mechanisms in heart failure. For detailed description, see Section 3.3.2. Created in BioRender. Peng, S. (2026) https://BioRender.com/0u9olfy (accessed on 13 March 2026)
